Gelatinous drop-like corneal dystrophy
KEGG disease H00953
Also called: Corneal amyloidosis
Category: Nervous system disease

Gelatinous drop-like corneal dystrophy (GDCD) is a rare autosomal recessive dystrophy characterized by multiple prominent milky-white gelatinous mulberry-shaped nodules formed beneath the corneal epithelium during the first decade of life. Clinical symptoms include photophobia, foreign body sensation, and decreased vision. Fusiform deposits similar to those in lattice corneal dystrophy may also form in the deeper stroma. GDCD has been linked to mutations in the TACSTD2 gene. TACSTD2 is a cell surface phosphoglycoprotein as well as a substrate for protein kinase C. Mutations in the gene lead to a truncated protein which is thought to trigger amyloid formation in the cornea.

Genes:
TACSTD2 (tumor associated calcium signal transducer 2)

Classification:
Human diseases in ICD-11 classification > 09 Diseases of the visual system > Disorders of the eyeball anterior segment > Disorders of the cornea > 9A70  Hereditary corneal dystrophies

Cross-references:
ICD-11: 9A70.Y
MeSH: C535480
OMIM: 204870

References:
Klintworth GK. Corneal dystrophies. Orphanet J Rare Dis 4:7 (2009) doi:10.1186/1750-1172-4-7
Poulaki V and Colby K. Genetics of anterior and stromal corneal dystrophies. Semin Ophthalmol 23:9-17 (2008) doi:10.1080/08820530701745173
Pieramici SF and Afshari NA. Genetics of corneal dystrophies: the evolving landscape. Curr Opin Ophthalmol 17:361-6 (2006) doi:10.1097/01.icu.0000233955.94347.84
